A human gene variant entry

Variations:
- mutations; OmimVar: 164731

Networks:
- PI3K signaling (nt06530)

Diseases:
- Hypoinsulinemic hypoglycemia with hemihypertrophy (H01909)

This variant is AKT2 mutation.
KEGG variant 208v1, Homo sapiens
Type: Gain of function
Gene: AKT2  RAC-beta serine/threonine-protein kinase isoform 1

References:
- Keppler-Noreuil KM et al. Somatic overgrowth disorders of the PI3K/AKT/mTOR pathway & therapeutic strategies. Am J Med Genet C Semin Med Genet 172:402-421 (2016) PMID:27860216
- Madsen RR et al. Cancer-Associated PIK3CA Mutations in Overgrowth Disorders. Trends Mol Med 24:856-870 (2018) PMID:30197175
- Hussain K et al. An activating mutation of AKT2 and human hypoglycemia. Science 334:474 (2011) PMID:21979934
